Organism: Homo sapiens
Category: Metabolite Pathway / Metabolic

Description
Mazindol is a drug that is not metabolized by the human body as determined by current research and biotransformer analysis. Mazindol passes through the liver and is then excreted from the body mainly through the kidney.

Proteins
Solute carrier organic anion transporter family member 1B1 (SLCO1B1, Q9Y6L6)

Compounds and other labels in the diagram
Liver; Mazindol

References
PMID 29126136, PMID 10358072, PMID 10601278, PMID 10644574

Pathway: Mazindol Drug Metabolism (SMP0130816)